Organism: Shewanella sediminis (strain HAW-EB3)

Member: Anhydro-N-acetylmuramic acid kinase, gene anmK (Ssed_1102), UniProt A8FS90, EC 2.7.1.170
  1,6-anhydro-N-acetyl-beta-muramate + ATP + H2O = N-acetyl-D-muramate 6-phosphate + ADP + H(+) [RHEA:24952]
  Function: Catalyzes the specific phosphorylation of 1,6-anhydro-N-acetylmuramic acid (anhMurNAc) with the simultaneous cleavage of the 1,6-anhydro ring, generating MurNAc-6-P. Is required for the utilization of anhMurNAc either imported from the medium or derived from its own cell wall murein, and thus plays a role in cell wall recycling.
  Evidence for the pathway: by sequence model

Pathway: 1,6-anhydro-N-acetylmuramate degradation (amino-sugar metabolism) in Shewanella sediminis (strain HAW-EB3).
